ketolysis
Source: HumanCyc, through Pathway Commons. Organism: Homo sapiens.
Genes (5): ACAT1, ACAT2, BDH1, BDH2, OXCT1
Small molecules (9): acetoacetate; acetoacetyl-CoA(4-); acetyl-CoA(4-); coenzyme A(4-); poly[(R)-3-hydroxybutanoate]; potassium(1+); sodium(1+); succinate(2-); succinyl-CoA(5-)
These relations were computed from reaction records, so a cited paper may support only one of the underlying steps.

Binary relations derived from the pathway's reactions:
- sodium(1+) affects ACAT1 [PMID 17371050].
- potassium(1+) affects ACAT1 [PMID 5725512, 8487503, 17371050].
- ACAT1 catalyses a step that precedes the step catalysed by ACAT2 [PMID 5725512, 15733928, 17371050].
- ACAT2 catalyses a step that precedes the step catalysed by ACAT1 [PMID 5725512, 15733928, 17371050].
- BDH1 catalyses a step that precedes the step catalysed by OXCT1 [PMID 1639787, 6016620, 8751852, 11756565].
- BDH2 catalyses a step that precedes the step catalysed by OXCT1 [PMID 6016620, 16380372].
- OXCT1 catalyses a step that precedes the step catalysed by ACAT1 [PMID 3709573, 6016620, 8751852, 10964512, 11756565, 17371050]; ACAT2 [PMID 6016620, 15733928].
- acetoacetate is consumed under control of BDH1 [PMID 1639787]; BDH2 [PMID 16380372]; OXCT1 [PMID 6016620, 10964512, 11756565].
- acetoacetyl-CoA(4-) is consumed under control of ACAT1 [PMID 3709573, 17371050]; ACAT2 [PMID 15733928].
- coenzyme A(4-) is consumed under control of ACAT1 [PMID 676035, 3709573, 5725512, 8584017, 17371050]; ACAT2 [PMID 8584017, 15733928].
- acetyl-CoA(4-) is consumed under control of ACAT1 [PMID 676035, 17371050, 20167786, 34289383]; ACAT2 [PMID 7911016, 9380443, 11108725, 15733928].
- succinyl-CoA(5-) is consumed under control of OXCT1 [PMID 6016620, 8751852, 10964512, 11756565].
- poly[(R)-3-hydroxybutanoate] is consumed under control of BDH1 [PMID 1639787]; BDH2 [PMID 16380372].
- acetoacetate is used to produce succinate(2-) [PMID 10964512, 11756565]; acetoacetyl-CoA(4-) [PMID 4073493, 7061490, 10964512, 11756565, 12623130, 20102333 and 1 more]; poly[(R)-3-hydroxybutanoate].
- acetoacetyl-CoA(4-) is used to produce acetyl-CoA(4-) [PMID 3709573].
- coenzyme A(4-) is used to produce acetyl-CoA(4-) [PMID 238571, 676035, 1121274, 1127438, 1358203, 1371749 and 117 more].
- acetyl-CoA(4-) is used to produce acetoacetyl-CoA(4-) [PMID 3709573, 7911016, 9380443, 11108725]; coenzyme A(4-) [PMID 34392, 676035, 1121274, 1127438, 1339386, 1358203 and 233 more].
- succinyl-CoA(5-) is used to produce succinate(2-) [PMID 8751852, 9765290, 9765291, 10727444, 10964512, 11756565 and 7 more]; acetoacetyl-CoA(4-) [PMID 8751852, 10964512, 11756565].
- poly[(R)-3-hydroxybutanoate] is used to produce acetoacetate.
- ACAT1 controls production of acetoacetyl-CoA(4-) [PMID 17371050]; coenzyme A(4-) [PMID 676035, 17371050, 20167786, 34289383]; acetyl-CoA(4-) [PMID 676035, 3709573, 5725512, 17371050].
- ACAT2 controls production of acetoacetyl-CoA(4-), coenzyme A(4-) [PMID 7911016, 9380443, 11108725, 15733928]; acetyl-CoA(4-) [PMID 15733928].
- BDH1 controls production of acetoacetate, poly[(R)-3-hydroxybutanoate] [PMID 1639787].
- BDH2 controls production of acetoacetate, poly[(R)-3-hydroxybutanoate] [PMID 16380372].
- OXCT1 controls production of acetoacetyl-CoA(4-), succinate(2-) [PMID 6016620, 8751852, 10964512, 11756565].
- acetoacetate reacts with succinyl-CoA(5-) [PMID 10964512, 11756565].
- acetoacetyl-CoA(4-) reacts with coenzyme A(4-) [PMID 3709573].